Complex: Ezh2 methyltransferase complex, cytosolic
Organism: Mammalia
Source: CORUM 5.0

Subunits:
- EED
- Ezh2
- SUZ12